22alpha-Hydroxy-5alpha-campestan-3-one <=> 6-Deoxocathasterone
KEGG reaction R07472

Equation
22alpha-Hydroxy-5alpha-campestan-3-one <=> 6-Deoxocathasterone

Compounds
* 22alpha-Hydroxy-5alpha-campestan-3-one (C15797, C28H48O2)
* 6-Deoxocathasterone (C15798, C28H50O2)

Substrate-product pairs
* 22alpha-Hydroxy-5alpha-campestan-3-one / 6-Deoxocathasterone (RC00144)

Pathways
* Brassinosteroid biosynthesis (map00905)

Comment
* Physiologia Plantarum 126:539-548,2006
